SBML model, repository sybila/biodivine-boolean-models: source.multivalued (part 1 of 3)

This logical model for the core cell cycle engine of the budding yeast is based on the differential published by Chen et al (2004). This model is based on the antagonism between mitotic cyclins (Clb2 and Clb5) and G1 stabilizers (Cdh1 and the CKI). When mass increases above a certain threshold, G1 cyclins accumulate high enough to inhibit the G1 stabilizers, and thus indirectly activate the mitotic cyclins, thereby promoting entry into the S phase and mitosis. Clb2 triggers exit from mitosis and its own destruction, by activating Cdc20, and indirectly activates the G1 stabilizers through the release of the phosphatase Cdc14. In addition, the model integrates a checkpoint mechanism that monitors DNA replication and spindle formation.
Using well deﬁned logical rules for the updating of each considered regulatory node, the simulation of this model qualitatively recapitulates the wild-type sequence of events the cell has to go through to be considered viable. Over a hundred of different mutants (gene knock-outs, partial loss-of-functions, temperature-sensitive mutations, over- or ectopic expressions) or perturbations (e.g. culture in galactose- or glucose-rich medium) have been analysed experimentally and reported in the literature.
Over 130 of these mutants have been successfully accounted for by Chen et al.'s model. In the present article, we set out to reproduce these results with our logical version of the model. Consistency of the mutant phenotypes is evaluated qualitatively in term of viability (cf infra), or arrest in a particular phase of the cell cycle. Dynamical analysis of most of the individual or multiple leads to results consistent with reported phenotypes, as well as with the results published by Chen et al..
Cell viability rule in terms of sequence of events: firing of the origins of replication (ORI goes up), spindle alignment (SPN goes up), separase activation (or inhibition of the securin, Pds1 goes down), division (MITOSIS goes up to level 2) after the formation of a bud (BUD must have reached value 1, although it goes down afterwards before cell division), and origin relicensing (ORI goes down).
Cell cycle phases: G0/G1: low Clb5 and Clb2 activity (either =0 or sequestered by Sic1 / Cdc6) S/G2: high Clb5 activity (i.e. not sequestered by the CKI), low Clb2. M: high Clb2 activity prophase / metaphase: low Esp1 activity (high Pds1) anaphase / telophase: high Esp1 activity (low Pds1)


Species
- Cln3: levels 0-1; UniProt P13365 CLN3. Cln3 is the G1-cyclin, initiating Start events. All cyclins (with different efficiencies) activate CDK-dependent inhibitory phosphorylation of Sic1, Cdc6 and Cdh1.
- Bck2: levels 0-2; UniProt P33306 BCK2. The protein Bck2 initiates Start events.
- MBF_SBF: levels 0-1; UniProt O14467 MBF1. MBF and SBF are transcription factors. SBF activates the transcription of Cln2. MBF activates the transcription of Clb5.
- Cln2: levels 0-1; UniProt P20438 CLN2. The cyclin Cln2 is involved in budding. Cln2 represents both Cln1 and Cln2 in the model. All cyclins (with different efficiencies) activate CDK-dependent inhibitory phosphorylation of Sic1, Cdc6 and Cdh1.
- Swi5: levels 0-1; UniProt P08153 SWI5. Swi 5 is transcription factor controlling Sic1 and Cdc6.
- Sic1: levels 0-1; UniProt P38634 SIC1. Sic1 is a stoichiometric inhibitor of Cdc28/Clb2 and Cdc28/Clb5. The arrows directed towards Clb5 and Clb2's targets represent sequestration.
- Cdc6: levels 0-1; UniProt P09119 CDC6. Cdc6 is a stoichiometric inhibitor of Cdc28/Clb2, but not of Cdc28/Clb5. Cdc6 is also a licencing factor for DNA replication. The arrows directed towards Clb2's targets represent sequestration.
- Clb5: levels 0-3; UniProt P30283 CLB5. Clb5 is a B-type cyclins appearing late in G1, involved in DNA synthesis (represents both Clb5 and Clb6 in the model). All cyclins (with different efficiencies) activate CDK-dependent inhibitory phosphorylation of Sic1, Cdc6 and Cdh1.
- Clb2: levels 0-3; UniProt P24869 CLB2. Clb2 is aB-type cyclin essential for mitosis, present in S/G2/M phase (represents both Clb1 and Clb2 in the model). All cyclins (with different efficiencies) activate CDK-dependent inhibitory phosphorylation of Sic1, Cdc6 and Cdh1. Level 1: transient level, used to monitor Clb2 degradation (activation of MITOSIS)
- Mcm1: levels 0-1; UniProt P11746 MCM1. Mcm1 is a transcription factor controlling the expression of Clb2, Cdc20 and Swi5.
- Mad2: levels 0-1; UniProt P40958 MAD2. Mad2 is a spindle assembly checkpoint protein. Mad stands for "Mitosis Arrest Deficient". Mad2 is a checkpoint protein that keeps Cdc20 inactive until the chromosomes are properly aligned.
- Cdc20: levels 0-3; UniProt P26309 CDC20. Cdc20 is the activator of the APC; protein involved in Clb2, Clb5 and Pds1 proteolysis, and is required for exit from mitosis. The APC core is considered constant throughout the cell cycle, and thus not represented.
- PPX: levels 0-1. Unknown phosphatase hypothetised by Chen et al (2004).
- Bub2_Bfa1: levels 0-1; UniProt P26448 BUB2; UniProt P47113 BFA1. Spindle assembly checkpoint proteins. Budding Uninhibited by Benomyl Checkpoint protein governed by spindle orientation.
- Lte1: levels 0-1; UniProt P07866 LTE1. GTP-GDP exchange factor. Present in the bud, and an activator of Tem1. Located in the daughter cell. Activates Tem1 when the later enters the bud.
- Tem1: levels 0-1; UniProt P38987 TEM1. GTP-binding protein and a component of the MEN pathway.
- Cdc15: levels 0-2; UniProt P27636 CDC15. Kinase essential for late nuclear division and a component of the MEN pathway.
- Net1: levels 0-2; UniProt P47035 NET1. Nucleolar protein and a stoichiometric inhibitor of Cdc14.
- Cdc14: levels 0-3; UniProt Q00684 CDC14. Phosphatase required for exit of mitosis. Cdc14 reverses the CDK-mediated phosphorylation of Swi5, Sic1, Cdc6 and Cdh1.
- Cdh1: levels 0-1; UniProt P53197 CDH1. Activator of APC-dependent proteolysis. Involved in Clb2 and Pds1 proteolysis. Phosphorylation by the CDKs inhibits the binding to the APC. The APC core is considered constant throughout the cell cycle, and thus not represented.
- BUD: levels 0-1. Represents the formation of a new bud (BUD = 1).
- ORI: levels 0-1. Origin of replication. Represents the onset of DNA synthesis (ORI=1). Activates the spindle assembly checkpoint through Mad2 and Bub2-Bfa1.
- SPN: levels 0-1. Spindle. Represents chromosomes alignment on the metaphase plate (SPN=1). Activation of this variable switches off the spindle assembly checkpoint through Mad2 and Bub2-Bfa1 inhibition.
- Pds1: levels 0-1; UniProt P40316 PDS1. Stoichiometric inhibitor of Esp1 that prevents sister chromatid separation. Degradation of Pds1 is necessary for release of Cdc14 from the nucleolus.
- Esp1: levels 0-1. Esp1 (separase) is a caspase, responsible for the cleavage of cohesin subunit that holds the sister chromatids together. Esp1 is sequestered and kept inactive by Pds1.
- MASS: levels 0-1. Represents the mass of the cell. Boolean in this model. It is assumed that mass increase inpacts the cell cycle by increasing Cyclins concentration in the nucleus. In the wild-type, MASS has to cross the first threshold to initiate the cycle. Reset to zero when cytokinesis occurs. Priorities are used to enforce the immediacy of the transition
- CYTOKINESIS: levels 0-2. In the model of Chen et al (2004), exit from mitosis occurs when Clb2 activity goes down a certain threshold. To represent this in the logical framework, the CYTOKINESIS variable is (pre-)activated (level 1) by high Clb2 (Clb2 = 2 or 3). Self-activating arrow keep tracks of high Clb2 pre-activation, allowing full activation when Clb2's activity is low. (i.e., making the difference between Clb2 increase and decrease.) Presence of the CKI has the same activating effect as low Clb2, and MASS is required to make sure the variable is inactivated after cell division. When CYTOKINESIS = 2, the MASS,

Logical rules
- Cln3: level 1 if MASS = 1; otherwise 0
   inputs: MASS (activates)
- Bck2: level 1 if MASS = 1; otherwise 0
   inputs: MASS (activates)
- MBF_SBF: level 1 if Cln3 = 0 and Bck2 = 0 and Cln2 = 0 and Sic1 = 0 and Cdc6 = 0 and Clb5 >= 1 and Clb2 = 0 or Cln3 = 0 and Bck2 = 0 and Cln2 = 0 and Sic1 = 0 and Cdc6 = 1 and Clb5 >= 1 or Cln3 = 0 and Bck2 = 0 and Cln2 = 1 and Sic1 = 0 and Cdc6 = 0 and Clb2 = 0 or Cln3 = 0 and Bck2 = 0 and Cln2 = 1 and Sic1 = 0 and Cdc6 = 1 or Cln3 = 0 and Bck2 = 0 and Cln2 = 1 and Sic1 = 1 or Cln3 = 0 and Bck2 >= 1 and Sic1 = 0 and Cdc6 = 0 and Clb2 = 0 or Cln3 = 0 and Bck2 >= 1 and Sic1 = 0 and Cdc6 = 1 or Cln3 = 0 and Bck2 >= 1 and Sic1 = 1 or Cln3 = 1 and Sic1 = 0 and Cdc6 = 0 and Clb2 = 0 or Cln3 = 1 and Sic1 = 0 and Cdc6 = 1 or Cln3 = 1 and Sic1 = 1; otherwise 0
   inputs: Cln3 (activates), Bck2 (activates), Cln2 (activates), Sic1 (dual effect), Cdc6 (activates), Clb5 (activates), Clb2 (inhibits)
- Cln2: level 1 if MBF_SBF = 1 and MASS = 1; otherwise 0
   inputs: MBF_SBF (activates), MASS (activates)
- Swi5: level 1 if Sic1 = 0 and Cdc6 = 0 and Clb2 = 0 and Mcm1 = 1 or Sic1 = 0 and Cdc6 = 0 and Clb2 >= 1 and Mcm1 = 1 and Net1 = 0 and Cdc14 >= 1 or Sic1 = 0 and Cdc6 = 0 and Clb2 >= 1 and Mcm1 = 1 and Net1 = 1 and Cdc14 >= 2 or Sic1 = 0 and Cdc6 = 1 and Mcm1 = 1 or Sic1 = 1 and Mcm1 = 1; otherwise 0
   inputs: Sic1 (activates), Cdc6 (activates), Clb2 (inhibits), Mcm1 (activates), Net1 (inhibits), Cdc14 (activates)
- Sic1: level 1 if Cln3 = 0 and Bck2 = 0 and Cln2 = 0 and Swi5 = 0 and Sic1 = 0 and Cdc6 = 0 and Clb5 <= 1 and Clb2 <= 1 or Cln3 = 0 and Bck2 = 0 and Cln2 = 0 and Swi5 = 0 and Sic1 = 0 and Cdc6 = 0 and Clb5 <= 1 and Clb2 >= 2 and Net1 <= 1 and Cdc14 = 3 or Cln3 = 0 and Bck2 = 0 and Cln2 = 0 and Swi5 = 0 and Sic1 = 0 and Cdc6 = 0 and Clb5 >= 2 and Net1 <= 1 and Cdc14 = 3 or Cln3 = 0 and Bck2 = 0 and Cln2 = 0 and Swi5 = 0 and Sic1 = 0 and Cdc6 = 1 and Clb5 <= 1 or Cln3 = 0 and Bck2 = 0 and Cln2 = 0 and Swi5 = 0 and Sic1 = 0 and Cdc6 = 1 and Clb5 >= 2 and Net1 <= 1 and Cdc14 = 3 or Cln3 = 0 and Bck2 = 0 and Cln2 = 0 and Swi5 = 0 and Sic1 = 1 and Clb5 <= 1 or Cln3 = 0 and Bck2 = 0 and Cln2 = 0 and Swi5 = 0 and Sic1 = 1 and Clb5 >= 2 and Clb2 <= 1 or Cln3 = 0 and Bck2 = 0 and Cln2 = 0 and Swi5 = 0 and Sic1 = 1 and Clb5 >= 2 and Clb2 >= 2 and Net1 = 0 and Cdc14 >= 1 or Cln3 = 0 and Bck2 = 0 and Cln2 = 0 and Swi5 = 0 and Sic1 = 1 and Clb5 >= 2 and Clb2 >= 2 and Net1 = 1 and Cdc14 >= 2 or Cln3 = 0 and Bck2 = 0 and Cln2 = 0 and Swi5 = 1 and Sic1 = 0 and Cdc6 = 0 and Clb5 <= 1 and Clb2 <= 2 or Cln3 = 0 and Bck2 = 0 and Cln2 = 0 and Swi5 = 1 and Sic1 = 0 and Cdc6 = 0 and Clb5 <= 1 and Clb2 = 3 and Net1 = 0 and Cdc14 >= 1 or Cln3 = 0 and Bck2 = 0 and Cln2 = 0 and Swi5 = 1 and Sic1 = 0 and Cdc6 = 0 and Clb5 <= 1 and Clb2 = 3 and Net1 = 1 and Cdc14 >= 2 or Cln3 = 0 and Bck2 = 0 and Cln2 = 0 and Swi5 = 1 and Sic1 = 0 and Cdc6 = 0 and Clb5 >= 2 and Clb2 <= 2 or Cln3 = 0 and Bck2 = 0 and Cln2 = 0 and Swi5 = 1 and Sic1 = 0 and Cdc6 = 0 and Clb5 >= 2 and Clb2 = 3 and Net1 <= 1 and Cdc14 = 3 or Cln3 = 0 and Bck2 = 0 and Cln2 = 0 and Swi5 = 1 and Sic1 = 0 and Cdc6 = 1 and Clb5 <= 2 or Cln3 = 0 and Bck2 = 0 and Cln2 = 0 and Swi5 = 1 and Sic1 = 0 and Cdc6 = 1 and Clb5 = 3 and Clb2 <= 2 or Cln3 = 0 and Bck2 = 0 and Cln2 = 0 and Swi5 = 1 and Sic1 = 0 and Cdc6 = 1 and Clb5 = 3 and Clb2 = 3 and Net1 = 0 and Cdc14 >= 1 or Cln3 = 0 and Bck2 = 0 and Cln2 = 0 and Swi5 = 1 and Sic1 = 0 and Cdc6 = 1 and Clb5 = 3 and Clb2 = 3 and Net1 = 1 and Cdc14 >= 2 or Cln3 = 0 and Bck2 = 0 and Cln2 = 0 and Swi5 = 1 and Sic1 = 1 and Clb5 <= 2 or Cln3 = 0 and Bck2 = 0 and Cln2 = 0 and Swi5 = 1 and Sic1 = 1 and Clb5 = 3 and Clb2 <= 2 or Cln3 = 0 and Bck2 = 0 and Cln2 = 0 and Swi5 = 1 and Sic1 = 1 and Clb5 = 3 and Clb2 = 3 and Net1 = 0 and Cdc14 >= 1 or Cln3 = 0 and Bck2 = 0 and Cln2 = 0 and Swi5 = 1 and Sic1 = 1 and Clb5 = 3 and Clb2 = 3 and Net1 = 1 and Cdc14 >= 2 or Cln3 = 0 and Bck2 = 0 and Cln2 = 1 and Swi5 = 0 and Net1 <= 1 and Cdc14 = 3 or Cln3 = 0 and Bck2 = 0 and Cln2 = 1 and Swi5 = 1 and Sic1 = 0 and Cdc6 = 0 and Clb2 <= 2 or Cln3 = 0 and Bck2 = 0 and Cln2 = 1 and Swi5 = 1 and Sic1 = 0 and Cdc6 = 0 and Clb2 = 3 and Net1 <= 1 and Cdc14 = 3 or Cln3 = 0 and Bck2 = 0 and Cln2 = 1 and Swi5 = 1 and Sic1 = 0 and Cdc6 = 1 and Clb5 <= 2 or Cln3 = 0 and Bck2 = 0 and Cln2 = 1 and Swi5 = 1 and Sic1 = 0 and Cdc6 = 1 and Clb5 = 3 and Clb2 <= 2 or Cln3 = 0 and Bck2 = 0 and Cln2 = 1 and Swi5 = 1 and Sic1 = 0 and Cdc6 = 1 and Clb5 = 3 and Clb2 = 3 and Net1 = 0 and Cdc14 >= 1 or Cln3 = 0 and Bck2 = 0 and Cln2 = 1 and Swi5 = 1 and Sic1 = 0 and Cdc6 = 1 and Clb5 = 3 and Clb2 = 3 and Net1 = 1 and Cdc14 >= 2 or Cln3 = 0 and Bck2 = 0 and Cln2 = 1 and Swi5 = 1 and Sic1 = 1 and Clb5 <= 2 or Cln3 = 0 and Bck2 = 0 and Cln2 = 1 and Swi5 = 1 and Sic1 = 1 and Clb5 = 3 and Clb2 <= 2 or Cln3 = 0 and Bck2 = 0 and Cln2 = 1 and Swi5 = 1 and Sic1 = 1 and Clb5 = 3 and Clb2 = 3 and Net1 = 0 and Cdc14 >= 1 or Cln3 = 0 and Bck2 = 0 and Cln2 = 1 and Swi5 = 1 and Sic1 = 1 and Clb5 = 3 and Clb2 = 3 and Net1 = 1 and Cdc14 >= 2 or Cln3 = 0 and Bck2 = 1 and Cln2 = 0 and Swi5 = 0 and Sic1 = 0 and Cdc6 = 0 and Clb5 <= 1 and Clb2 <= 1 or Cln3 = 0 and Bck2 = 1 and Cln2 = 0 and Swi5 = 0 and Sic1 = 0 and Cdc6 = 0 and Clb5 <= 1 and Clb2 >= 2 and Net1 <= 1 and Cdc14 = 3 or Cln3 = 0 and Bck2 = 1 and Cln2 = 0 and Swi5 = 0 and Sic1 = 0 and Cdc6 = 0 and Clb5 >= 2 and Net1 <= 1 and Cdc14 = 3 or Cln3 = 0 and Bck2 = 1 and Cln2 = 0 and Swi5 = 0 and Sic1 = 0 and Cdc6 = 1 and Clb5 <= 1 or Cln3 = 0 and Bck2 = 1 and Cln2 = 0 and Swi5 = 0 and Sic1 = 0 and Cdc6 = 1 and Clb5 >= 2 and Net1 <= 1 and Cdc14 = 3 or Cln3 = 0 and Bck2 = 1 and Cln2 = 0 and Swi5 = 0 and Sic1 = 1 and Clb5 <= 1 or Cln3 = 0 and Bck2 = 1 and Cln2 = 0 and Swi5 = 0 and Sic1 = 1 and Clb5 = 2 and Clb2 <= 1 or Cln3 = 0 and Bck2 = 1 and Cln2 = 0 and Swi5 = 0 and Sic1 = 1 and Clb5 = 2 and Clb2 >= 2 and Net1 = 0 and Cdc14 >= 1 or Cln3 = 0 and Bck2 = 1 and Cln2 = 0 and Swi5 = 0 and Sic1 = 1 and Clb5 = 2 and Clb2 >= 2 and Net1 = 1 and Cdc14 >= 2 or Cln3 = 0 and Bck2 = 1 and Cln2 = 0 and Swi5 = 0 and Sic1 = 1 and Clb5 = 3 and Net1 = 0 and Cdc14 >= 1 or Cln3 = 0 and Bck2 = 1 and Cln2 = 0 and Swi5 = 0 and Sic1 = 1 and Clb5 = 3 and Net1 = 1 and Cdc14 >= 2 or Cln3 = 0 and Bck2 = 1 and Cln2 = 0 and Swi5 = 1 and Sic1 = 0 and Cdc6 = 0 and Clb5 <= 1 and Clb2 <= 2 or Cln3 = 0 and Bck2 = 1 and Cln2 = 0 and Swi5 = 1 and Sic1 = 0 and Cdc6 = 0 and Clb5 <= 1 and Clb2 = 3 and Net1 = 0 and Cdc14 >= 1 or Cln3 = 0 and Bck2 = 1 and Cln2 = 0 and Swi5 = 1 and Sic1 = 0 and Cdc6 = 0 and Clb5 <= 1 and Clb2 = 3 and Net1 = 1 and Cdc14 >= 2 or Cln3 = 0 and Bck2 = 1 and Cln2 = 0 and Swi5 = 1 and Sic1 = 0 and Cdc6 = 0 and Clb5 >= 2 and Clb2 <= 2 or Cln3 = 0 and Bck2 = 1 and Cln2 = 0 and Swi5 = 1 and Sic1 = 0 and Cdc6 = 0 and Clb5 >= 2 and Clb2 = 3 and Net1 <= 1 and Cdc14 = 3 or Cln3 = 0 and Bck2 = 1 and Cln2 = 0 and Swi5 = 1 and Sic1 = 0 and Cdc6 = 1 and Clb5 <= 2 or Cln3 = 0 and Bck2 = 1 and Cln2 = 0 and Swi5 = 1 and Sic1 = 0 and Cdc6 = 1 and Clb5 = 3 and Clb2 <= 2 or Cln3 = 0 and Bck2 = 1 and Cln2 = 0 and Swi5 = 1 and Sic1 = 0 and Cdc6 = 1 and Clb5 = 3 and Clb2 = 3 and Net1 = 0 and Cdc14 >= 1 or Cln3 = 0 and Bck2 = 1 and Cln2 = 0 and Swi5 = 1 and Sic1 = 0 and Cdc6 = 1 and Clb5 = 3 and Clb2 = 3 and Net1 = 1 and Cdc14 >= 2 or Cln3 = 0 and Bck2 = 1 and Cln2 = 0 and Swi5 = 1 and Sic1 = 1 and Clb5 <= 2 or Cln3 = 0 and Bck2 = 1 and Cln2 = 0 and Swi5 = 1 and Sic1 = 1 and Clb5 = 3 and Clb2 <= 2 or Cln3 = 0 and Bck2 = 1 and Cln2 = 0 and Swi5 = 1 and Sic1 = 1 and Clb5 = 3 and Clb2 = 3 and Net1 = 0 and Cdc14 >= 1 or Cln3 = 0 and Bck2 = 1 and Cln2 = 0 and Swi5 = 1 and Sic1 = 1 and Clb5 = 3 and Clb2 = 3 and Net1 = 1 and Cdc14 >= 2 or Cln3 = 0 and Bck2 = 1 and Cln2 = 1 and Swi5 = 0 and Net1 <= 1 and Cdc14 = 3 or Cln3 = 0 and Bck2 = 1 and Cln2 = 1 and Swi5 = 1 and Sic1 = 0 and Cdc6 = 0 and Clb5 <= 1 and Clb2 <= 1 or Cln3 = 0 and Bck2 = 1 and Cln2 = 1 and Swi5 = 1 and Sic1 = 0 and Cdc6 = 0 and Clb5 <= 1 and Clb2 = 2 and Net1 = 0 and Cdc14 >= 1 or Cln3 = 0 and Bck2 = 1 and Cln2 = 1 and Swi5 = 1 and Sic1 = 0 and Cdc6 = 0 and Clb5 <= 1 and Clb2 = 2 and Net1 = 1 and Cdc14 >= 2 or Cln3 = 0 and Bck2 = 1 and Cln2 = 1 and Swi5 = 1 and Sic1 = 0 and Cdc6 = 0 and Clb5 <= 1 and Clb2 = 3 and Net1 <= 1 and Cdc14 = 3 or Cln3 = 0 and Bck2 = 1 and Cln2 = 1 and Swi5 = 1 and Sic1 = 0 and Cdc6 = 0 and Clb5 >= 2 and Clb2 <= 2 and Net1 = 0 and Cdc14 >= 1 or Cln3 = 0 and Bck2 = 1 and Cln2 = 1 and Swi5 = 1 and Sic1 = 0 and Cdc6 = 0 and Clb5 >= 2 and Clb2 <= 2 and Net1 = 1 and Cdc14 >= 2 or Cln3 = 0 and Bck2 = 1 and Cln2 = 1 and Swi5 = 1 and Sic1 = 0 and Cdc6 = 0 and Clb5 >= 2 and Clb2 = 3 and Net1 <= 1 and Cdc14 = 3 or Cln3 = 0 and Bck2 = 1 and Cln2 = 1 and Swi5 = 1 and Sic1 = 0 and Cdc6 = 1 and Clb5 <= 1 and Clb2 <= 2 or Cln3 = 0 and Bck2 = 1 and Cln2 = 1 and Swi5 = 1 and Sic1 = 0 and Cdc6 = 1 and Clb5 <= 1 and Clb2 = 3 and Net1 = 0 and Cdc14 >= 1 or Cln3 = 0 and Bck2 = 1 and Cln2 = 1 and Swi5 = 1 and Sic1 = 0 and Cdc6 = 1 and Clb5 <= 1 and Clb2 = 3 and Net1 = 1 and Cdc14 >= 2 or Cln3 = 0 and Bck2 = 1 and Cln2 = 1 and Swi5 = 1 and Sic1 = 0 and Cdc6 = 1 and Clb5 >= 2 and Net1 = 0 and Cdc14 >= 1 or Cln3 = 0 and Bck2 = 1 and Cln2 = 1 and Swi5 = 1 and Sic1 = 0 and Cdc6 = 1 and Clb5 >= 2 and Net1 = 1 and Cdc14 >= 2 or Cln3 = 0 and Bck2 = 1 and Cln2 = 1 and Swi5 = 1 and Sic1 = 1 and Clb5 <= 1 and Clb2 <= 2 or Cln3 = 0 and Bck2 = 1 and Cln2 = 1 and Swi5 = 1 and Sic1 = 1 and Clb5 <= 1 and Clb2 = 3 and Net1 = 0 and Cdc14 >= 1 or Cln3 = 0 and Bck2 = 1 and Cln2 = 1 and Swi5 = 1 and Sic1 = 1 and Clb5 <= 1 and Clb2 = 3 and Net1 = 1 and Cdc14 >= 2 or Cln3 = 0 and Bck2 = 1 and Cln2 = 1 and Swi5 = 1 and Sic1 = 1 and Clb5 = 2 and Clb2 <= 1 or Cln3 = 0 and Bck2 = 1 and Cln2 = 1 and Swi5 = 1 and Sic1 = 1 and Clb5 = 2 and Clb2 >= 2 and Net1 = 0 and Cdc14 >= 1 or Cln3 = 0 and Bck2 = 1 and Cln2 = 1 and Swi5 = 1 and Sic1 = 1 and Clb5 = 2 and Clb2 >= 2 and Net1 = 1 and Cdc14 >= 2 or Cln3 = 0 and Bck2 = 1 and Cln2 = 1 and Swi5 = 1 and Sic1 = 1 and Clb5 = 3 and Net1 = 0 and Cdc14 >= 1 or Cln3 = 0 and Bck2 = 1 and Cln2 = 1 and Swi5 = 1 and Sic1 = 1 and Clb5 = 3 and Net1 = 1 and Cdc14 >= 2 or Cln3 = 0 and Bck2 = 2 and Cln2 = 0 and Swi5 = 0 and Sic1 = 0 and Cdc6 = 0 and Clb5 <= 1 and Clb2 <= 1 or Cln3 = 0 and Bck2 = 2 and Cln2 = 0 and Swi5 = 0 and Sic1 = 0 and Cdc6 = 0 and Clb5 <= 1 and Clb2 >= 2 and Net1 <= 1 and Cdc14 = 3 or Cln3 = 0 and Bck2 = 2 and Cln2 = 0 and Swi5 = 0 and Sic1 = 0 and Cdc6 = 0 and Clb5 >= 2 and Net1 <= 1 and Cdc14 = 3 or Cln3 = 0 and Bck2 = 2 and Cln2 = 0 and Swi5 = 0 and Sic1 = 0 and Cdc6 = 1 and Clb5 <= 1 and Clb2 <= 1 or Cln3 = 0 and Bck2 = 2 and Cln2 = 0 and Swi5 = 0 and Sic1 = 0 and Cdc6 = 1 and Clb5 <= 1 and Clb2 >= 2 and Net1 = 0 and Cdc14 >= 1 or Cln3 = 0 and Bck2 = 2 and Cln2 = 0 and Swi5 = 0 and Sic1 = 0 and Cdc6 = 1 and Clb5 <= 1 and Clb2 >= 2 and Net1 = 1 and Cdc14 >= 2 or Cln3 = 0 and Bck2 = 2 and Cln2 = 0 and Swi5 = 0 and Sic1 = 0 and Cdc6 = 1 and Clb5 >= 2 and Net1 <= 1 and Cdc14 = 3 or Cln3 = 0 and Bck2 = 2 and Cln2 = 0 and Swi5 = 0 and Sic1 = 1 and Clb5 <= 1 and Clb2 <= 1 or Cln3 = 0 and Bck2 = 2 and Cln2 = 0 and Swi5 = 0 and Sic1 = 1 and Clb5 <= 1 and Clb2 >= 2 and Net1 = 0 and Cdc14 >= 1 or Cln3 = 0 and Bck2 = 2 and Cln2 = 0 and Swi5 = 0 and Sic1 = 1 and Clb5 <= 1 and Clb2 >= 2 and Net1 = 1 and Cdc14 >= 2 or Cln3 = 0 and Bck2 = 2 and Cln2 = 0 and Swi5 = 0 and Sic1 = 1 and Clb5 >= 2 and Net1 = 0 and Cdc14 >= 1 or Cln3 = 0 and Bck2 = 2 and Cln2 = 0 and Swi5 = 0 and Sic1 = 1 and Clb5 >= 2 and Net1 = 1 and Cdc14 >= 2 or Cln3 = 0 and Bck2 = 2 and Cln2 = 0 and Swi5 = 1 and Sic1 = 0 and Cdc6 = 0 and Clb5 <= 1 and Clb2 <= 2 or Cln3 = 0 and Bck2 = 2 and Cln2 = 0 and Swi5 = 1 and Sic1 = 0 and Cdc6 = 0 and Clb5 <= 1 and Clb2 = 3 and Net1 = 0 and Cdc14 >= 1 or Cln3 = 0 and Bck2 = 2 and Cln2 = 0 and Swi5 = 1 and Sic1 = 0 and Cdc6 = 0 and Clb5 <= 1 and Clb2 = 3 and Net1 = 1 and Cdc14 >= 2 or Cln3 = 0 and Bck2 = 2 and Cln2 = 0 and Swi5 = 1 and Sic1 = 0 and Cdc6 = 0 and Clb5 >= 2 and Clb2 <= 2 or Cln3 = 0 and Bck2 = 2 and Cln2 = 0 and Swi5 = 1 and Sic1 = 0 and Cdc6 = 0 and Clb5 >= 2 and Clb2 = 3 and Net1 <= 1 and Cdc14 = 3 or Cln3 = 0 and Bck2 = 2 and Cln2 = 0 and Swi5 = 1 and Sic1 = 0 and Cdc6 = 1 and Clb5 <= 2 or Cln3 = 0 and Bck2 = 2 and Cln2 = 0 and Swi5 = 1 and Sic1 = 0 and Cdc6 = 1 and Clb5 = 3 and Clb2 <= 2 or Cln3 = 0 and Bck2 = 2 and Cln2 = 0 and Swi5 = 1 and Sic1 = 0 and Cdc6 = 1 and Clb5 = 3 and Clb2 = 3 and Net1 = 0 and Cdc14 >= 1 or Cln3 = 0 and Bck2 = 2 and Cln2 = 0 and Swi5 = 1 and Sic1 = 0 and Cdc6 = 1 and Clb5 = 3 and Clb2 = 3 and Net1 = 1 and Cdc14 >= 2 or Cln3 = 0 and Bck2 = 2 and Cln2 = 0 and Swi5 = 1 and Sic1 = 1 and Clb5 <= 2 or Cln3 = 0 and Bck2 = 2 and Cln2 = 0 and Swi5 = 1 and Sic1 = 1 and Clb5 = 3 and Clb2 <= 2 or Cln3 = 0 and Bck2 = 2 and Cln2 = 0 and Swi5 = 1 and Sic1 = 1 and Clb5 = 3 and Clb2 = 3 and Net1 = 0 and Cdc14 >= 1 or Cln3 = 0 and Bck2 = 2 and Cln2 = 0 and Swi5 = 1 and Sic1 = 1 and Clb5 = 3 and Clb2 = 3 and Net1 = 1 and Cdc14 >= 2 or Cln3 = 0 and Bck2 = 2 and Cln2 = 1 and Swi5 = 0 and Net1 <= 1 and Cdc14 = 3 or Cln3 = 0 and Bck2 = 2 and Cln2 = 1 and Swi5 = 1 and Sic1 = 0 and Cdc6 = 0 and Clb5 <= 1 and Clb2 <= 1 or Cln3 = 0 and Bck2 = 2 and Cln2 = 1 and Swi5 = 1 and Sic1 = 0 and Cdc6 = 0 and Clb5 <= 1 and Clb2 = 2 and Net1 = 0 and Cdc14 >= 1 or Cln3 = 0 and Bck2 = 2 and Cln2 = 1 and Swi5 = 1 and Sic1 = 0 and Cdc6 = 0 and Clb5 <= 1 and Clb2 = 2 and Net1 = 1 and Cdc14 >= 2 or Cln3 = 0 and Bck2 = 2 and Cln2 = 1 and Swi5 = 1 and Sic1 = 0 and Cdc6 = 0 and Clb5 <= 1 and Clb2 = 3 and Net1 <= 1 and Cdc14 = 3 or Cln3 = 0 and Bck2 = 2 and Cln2 = 1 and Swi5 = 1 and Sic1 = 0 and Cdc6 = 0 and Clb5 >= 2 and Clb2 <= 2 and Net1 = 0 and Cdc14 >= 1 or Cln3 = 0 and Bck2 = 2 and Cln2 = 1 and Swi5 = 1 and Sic1 = 0 and Cdc6 = 0 and Clb5 >= 2 and Clb2 <= 2 and Net1 = 1 and Cdc14 >= 2 or Cln3 = 0 and Bck2 = 2 and Cln2 = 1 and Swi5 = 1 and Sic1 = 0 and Cdc6 = 0 and Clb5 >= 2 and Clb2 = 3 and Net1 <= 1 and Cdc14 = 3 or Cln3 = 0 and Bck2 = 2 and Cln2 = 1 and Swi5 = 1 and Sic1 = 0 and Cdc6 = 1 and Clb5 <= 1 and Clb2 <= 2 or Cln3 = 0 and Bck2 = 2 and Cln2 = 1 and Swi5 = 1 and Sic1 = 0 and Cdc6 = 1 and Clb5 <= 1 and Clb2 = 3 and Net1 = 0 and Cdc14 >= 1 or Cln3 = 0 and Bck2 = 2 and Cln2 = 1 and Swi5 = 1 and Sic1 = 0 and Cdc6 = 1 and Clb5 <= 1 and Clb2 = 3 and Net1 = 1 and Cdc14 >= 2 or Cln3 = 0 and Bck2 = 2 and Cln2 = 1 and Swi5 = 1 and Sic1 = 0 and Cdc6 = 1 and Clb5 >= 2 and Net1 = 0 and Cdc14 >= 1 or Cln3 = 0 and Bck2 = 2 and Cln2 = 1 and Swi5 = 1 and Sic1 = 0 and Cdc6 = 1 and Clb5 >= 2 and Net1 = 1 and Cdc14 >= 2 or Cln3 = 0 and Bck2 = 2 and Cln2 = 1 and Swi5 = 1 and Sic1 = 1 and Clb5 <= 1 and Clb2 <= 2 or Cln3 = 0 and Bck2 = 2 and Cln2 = 1 and Swi5 = 1 and Sic1 = 1 and Clb5 <= 1 and Clb2 = 3 and Net1 = 0 and Cdc14 >= 1 or Cln3 = 0 and Bck2 = 2 and Cln2 = 1 and Swi5 = 1 and Sic1 = 1 and Clb5 <= 1 and Clb2 = 3 and Net1 = 1 and Cdc14 >= 2 or Cln3 = 0 and Bck2 = 2 and Cln2 = 1 and Swi5 = 1 and Sic1 = 1 and Clb5 = 2 and Clb2 <= 1 or Cln3 = 0 and Bck2 = 2 and Cln2 = 1 and Swi5 = 1 and Sic1 = 1 and Clb5 = 2 and Clb2 >= 2 and Net1 = 0 and Cdc14 >= 1 or Cln3 = 0 and Bck2 = 2 and Cln2 = 1 and Swi5 = 1 and Sic1 = 1 and Clb5 = 2 and Clb2 >= 2 and Net1 = 1 and Cdc14 >= 2 or Cln3 = 0 and Bck2 = 2 and Cln2 = 1 and Swi5 = 1 and Sic1 = 1 and Clb5 = 3 and Net1 = 0 and Cdc14 >= 1 or Cln3 = 0 and Bck2 = 2 and Cln2 = 1 and Swi5 = 1 and Sic1 = 1 and Clb5 = 3 and Net1 = 1 and Cdc14 >= 2 or Cln3 = 1 and Bck2 = 0 and Cln2 = 0 and Swi5 = 0 and Sic1 = 0 and Cdc6 = 0 and Clb5 <= 1 and Clb2 <= 1 or Cln3 = 1 and Bck2 = 0 and Cln2 = 0 and Swi5 = 0 and Sic1 = 0 and Cdc6 = 0 and Clb5 <= 1 and Clb2 >= 2 and Net1 <= 1 and Cdc14 = 3 or Cln3 = 1 and Bck2 = 0 and Cln2 = 0 and Swi5 = 0 and Sic1 = 0 and Cdc6 = 0 and Clb5 >= 2 and Net1 <= 1 and Cdc14 = 3 or Cln3 = 1 and Bck2 = 0 and Cln2 = 0 and Swi5 = 0 and Sic1 = 0 and Cdc6 = 1 and Clb5 <= 1 and Clb2 <= 1 or Cln3 = 1 and Bck2 = 0 and Cln2 = 0 and Swi5 = 0 and Sic1 = 0 and Cdc6 = 1 and Clb5 <= 1 and Clb2 >= 2 and Net1 = 0 and Cdc14 >= 1 or Cln3 = 1 and Bck2 = 0 and Cln2 = 0 and Swi5 = 0 and Sic1 = 0 and Cdc6 = 1 and Clb5 <= 1 and Clb2 >= 2 and Net1 = 1 and Cdc14 >= 2 or Cln3 = 1 and Bck2 = 0 and Cln2 = 0 and Swi5 = 0 and Sic1 = 0 and Cdc6 = 1 and Clb5 >= 2 and Net1 <= 1 and Cdc14 = 3 or Cln3 = 1 and Bck2 = 0 and Cln2 = 0 and Swi5 = 0 and Sic1 = 1 and Clb5 <= 1 and Clb2 <= 1 or Cln3 = 1 and Bck2 = 0 and Cln2 = 0 and Swi5 = 0 and Sic1 = 1 and Clb5 <= 1 and Clb2 >= 2 and Net1 = 0 and Cdc14 >= 1 or Cln3 = 1 and Bck2 = 0 and Cln2 = 0 and Swi5 = 0 and Sic1 = 1 and Clb5 <= 1 and Clb2 >= 2 and Net1 = 1 and Cdc14 >= 2 or Cln3 = 1 and Bck2 = 0 and Cln2 = 0 and Swi5 = 0 and Sic1 = 1 and Clb5 >= 2 and Net1 = 0 and Cdc14 >= 1 or Cln3 = 1 and Bck2 = 0 and Cln2 = 0 and Swi5 = 0 and Sic1 = 1 and Clb5 >= 2 and Net1 = 1 and Cdc14 >= 2 or Cln3 = 1 and Bck2 = 0 and Cln2 = 0 and Swi5 = 1 and Sic1 = 0 and Cdc6 = 0 and Clb5 <= 1 and Clb2 <= 2 or Cln3 = 1 and Bck2 = 0 and Cln2 = 0 and Swi5 = 1 and Sic1 = 0 and Cdc6 = 0 and Clb5 <= 1 and Clb2 = 3 and Net1 = 0 and Cdc14 >= 1 or Cln3 = 1 and Bck2 = 0 and Cln2 = 0 and Swi5 = 1 and Sic1 = 0 and Cdc6 = 0 and Clb5 <= 1 and Clb2 = 3 and Net1 = 1 and Cdc14 >= 2 or Cln3 = 1 and Bck2 = 0 and Cln2 = 0 and Swi5 = 1 and Sic1 = 0 and Cdc6 = 0 and Clb5 >= 2 and Clb2 <= 2 or Cln3 = 1 and Bck2 = 0 and Cln2 = 0 and Swi5 = 1 and Sic1 = 0 and Cdc6 = 0 and Clb5 >= 2 and Clb2 = 3 and Net1 <= 1 and Cdc14 = 3 or Cln3 = 1 and Bck2 = 0 and Cln2 = 0 and Swi5 = 1 and Sic1 = 0 and Cdc6 = 1 and Clb5 <= 2 or Cln3 = 1 and Bck2 = 0 and Cln2 = 0 and Swi5 = 1 and Sic1 = 0 and Cdc6 = 1 and Clb5 = 3 and Clb2 <= 2 or Cln3 = 1 and Bck2 = 0 and Cln2 = 0 and Swi5 = 1 and Sic1 = 0 and Cdc6 = 1 and Clb5 = 3 and Clb2 = 3 and Net1 = 0 and Cdc14 >= 1 or Cln3 = 1 and Bck2 = 0 and Cln2 = 0 and Swi5 = 1 and Sic1 = 0 and Cdc6 = 1 and Clb5 = 3 and Clb2 = 3 and Net1 = 1 and Cdc14 >= 2 or Cln3 = 1 and Bck2 = 0 and Cln2 = 0 and Swi5 = 1 and Sic1 = 1 and Clb5 <= 2 or Cln3 = 1 and Bck2 = 0 and Cln2 = 0 and Swi5 = 1 and Sic1 = 1 and Clb5 = 3 and Clb2 <= 2 or Cln3 = 1 and Bck2 = 0 and Cln2 = 0 and Swi5 = 1 and Sic1 = 1 and Clb5 = 3 and Clb2 = 3 and Net1 = 0 and Cdc14 >= 1 or Cln3 = 1 and Bck2 = 0 and Cln2 = 0 and Swi5 = 1 and Sic1 = 1 and Clb5 = 3 and Clb2 = 3 and Net1 = 1 and Cdc14 >= 2 or Cln3 = 1 and Bck2 = 0 and Cln2 = 1 and Swi5 = 0 and Net1 <= 1 and Cdc14 = 3 or Cln3 = 1 and Bck2 = 0 and Cln2 = 1 and Swi5 = 1 and Sic1 = 0 and Cdc6 = 0 and Clb5 <= 1 and Clb2 <= 1 or Cln3 = 1 and Bck2 = 0 and Cln2 = 1 and Swi5 = 1 and Sic1 = 0 and Cdc6 = 0 and Clb5 <= 1 and Clb2 = 2 and Net1 = 0 and Cdc14 >= 1 or Cln3 = 1 and Bck2 = 0 and Cln2 = 1 and Swi5 = 1 and Sic1 = 0 and Cdc6 = 0 and Clb5 <= 1 and Clb2 = 2 and Net1 = 1 and Cdc14 >= 2 or Cln3 = 1 and Bck2 = 0 and Cln2 = 1 and Swi5 = 1 and Sic1 = 0 and Cdc6 = 0 and Clb5 <= 1 and Clb2 = 3 and Net1 <= 1 and Cdc14 = 3 or Cln3 = 1 and Bck2 = 0 and Cln2 = 1 and Swi5 = 1 and Sic1 = 0 and Cdc6 = 0 and Clb5 >= 2 and Clb2 <= 2 and Net1 = 0 and Cdc14 >= 1 or Cln3 = 1 and Bck2 = 0 and Cln2 = 1 and Swi5 = 1 and Sic1 = 0 and Cdc6 = 0 and Clb5 >= 2 and Clb2 <= 2 and Net1 = 1 and Cdc14 >= 2 or Cln3 = 1 and Bck2 = 0 and Cln2 = 1 and Swi5 = 1 and Sic1 = 0 and Cdc6 = 0 and Clb5 >= 2 and Clb2 = 3 and Net1 <= 1 and Cdc14 = 3 or Cln3 = 1 and Bck2 = 0 and Cln2 = 1 and Swi5 = 1 and Sic1 = 0 and Cdc6 = 1 and Clb5 <= 1 and Clb2 <= 2 or Cln3 = 1 and Bck2 = 0 and Cln2 = 1 and Swi5 = 1 and Sic1 = 0 and Cdc6 = 1 and Clb5 <= 1 and Clb2 = 3 and Net1 = 0 and Cdc14 >= 1 or Cln3 = 1 and Bck2 = 0 and Cln2 = 1 and Swi5 = 1 and Sic1 = 0 and Cdc6 = 1 and Clb5 <= 1 and Clb2 = 3 and Net1 = 1 and Cdc14 >= 2 or Cln3 = 1 and Bck2 = 0 and Cln2 = 1 and Swi5 = 1 and Sic1 = 0 and Cdc6 = 1 and Clb5 >= 2 and Net1 = 0 and Cdc14 >= 1 or Cln3 = 1 and Bck2 = 0 and Cln2 = 1 and Swi5 = 1 and Sic1 = 0 and Cdc6 = 1 and Clb5 >= 2 and Net1 = 1 and Cdc14 >= 2 or Cln3 = 1 and Bck2 = 0 and Cln2 = 1 and Swi5 = 1 and Sic1 = 1 and Clb5 <= 1 and Clb2 <= 2 or Cln3 = 1 and Bck2 = 0 and Cln2 = 1 and Swi5 = 1 and Sic1 = 1 and Clb5 <= 1 and Clb2 = 3 and Net1 = 0 and Cdc14 >= 1 or Cln3 = 1 and Bck2 = 0 and Cln2 = 1 and Swi5 = 1 and Sic1 = 1 and Clb5 <= 1 and Clb2 = 3 and Net1 = 1 and Cdc14 >= 2 or Cln3 = 1 and Bck2 = 0 and Cln2 = 1 and Swi5 = 1 and Sic1 = 1 and Clb5 = 2 and Clb2 <= 1 or Cln3 = 1 and Bck2 = 0 and Cln2 = 1 and Swi5 = 1 and Sic1 = 1 and Clb5 = 2 and Clb2 >= 2 and Net1 = 0 and Cdc14 >= 1 or Cln3 = 1 and Bck2 = 0 and Cln2 = 1 and Swi5 = 1 and Sic1 = 1 and Clb5 = 2 and Clb2 >= 2 and Net1 = 1 and Cdc14 >= 2 or Cln3 = 1 and Bck2 = 0 and Cln2 = 1 and Swi5 = 1 and Sic1 = 1 and Clb5 = 3 and Net1 = 0 and Cdc14 >= 1 or Cln3 = 1 and Bck2 = 0 and Cln2 = 1 and Swi5 = 1 and Sic1 = 1 and Clb5 = 3 and Net1 = 1 and Cdc14 >= 2 or Cln3 = 1 and Bck2 >= 1 and Cln2 = 0 and Swi5 = 0 and Sic1 = 0 and Cdc6 = 0 and Clb5 <= 1 and Clb2 <= 1 or Cln3 = 1 and Bck2 >= 1 and Cln2 = 0 and Swi5 = 0 and Sic1 = 0 and Cdc6 = 0 and Clb5 <= 1 and Clb2 >= 2 and Net1 <= 1 and Cdc14 = 3 or Cln3 = 1 and Bck2 >= 1 and Cln2 = 0 and Swi5 = 0 and Sic1 = 0 and Cdc6 = 0 and Clb5 >= 2 and Net1 <= 1 and Cdc14 = 3 or Cln3 = 1 and Bck2 >= 1 and Cln2 = 0 and Swi5 = 0 and Sic1 = 0 and Cdc6 = 1 and Clb5 <= 1 and Clb2 <= 1 or Cln3 = 1 and Bck2 >= 1 and Cln2 = 0 and Swi5 = 0 and Sic1 = 0 and Cdc6 = 1 and Clb5 <= 1 and Clb2 >= 2 and Net1 = 0 and Cdc14 >= 1 or Cln3 = 1 and Bck2 >= 1 and Cln2 = 0 and Swi5 = 0 and S